Type: protein
Organism: Homo sapiens

Targets:
- [this protein] up-regulates Early macropinosomes (phenotype) by binding (indirect). PMID 19693279
- [this protein] is a component of Early Endosome (complex). PMID 19924646

Regulator: RAB21
Identifier: Q9UL25
Protein name: Ras-related protein Rab-21